ModelSEED model template for human. Each reaction is followed by the functional roles that bring it into a model.

CO2 + ALCTT <=> 2 Pyruvate + H+ (rxn00003; conditional)
  requires: acetolactate synthase (EC 2.2.1.6)
NADPH + H+ + ALCTT <=> NADP + 2,3-Dihydroxy-isovalerate (rxn02186; conditional)
  requires: Ketol-acid reductoisomerase (EC 1.1.1.86) OR ketol-acid reductoisomerase (EC 1.1.1.86)
2,3-Dihydroxy-isovalerate => H2O + 3-Methyl-2-oxobutanoate (rxn00898; conditional)
  requires: Dihydroxy-acid dehydratase (EC 4.2.1.9)
H2O + 3-Methyl-2-oxobutanoate + 5-10-Methylenetetrahydrofolate <=> Tetrahydrofolate + 2-Dehydropantoate (rxn00912; conditional)
  requires: 3-methyl-2-oxobutanoate hydroxymethyltransferase (EC 2.1.2.11)
NADP + Pantoate <=> NADPH + H+ + 2-Dehydropantoate (rxn01790; conditional)
  requires: Ketol-acid reductoisomerase (EC 1.1.1.86) OR 2-dehydropantoate 2-reductase (EC 1.1.1.169)
H+ + N-Pantothenoylcysteine <=> CO2 + Pantetheine (rxn02129; conditional)
ATP + Pantetheine <=> ADP + H+ + Phosphopantetheine (rxn02128; conditional)
  requires: pantothenate kinase (EC 2.7.1.33) OR pantetheine kinase (EC 2.7.1.34)
ATP + H+ + Phosphopantetheine <=> PPi + Dephospho-CoA (rxn02175; conditional)
  requires: Phosphopantetheine adenylyltransferase, type II eukaryotic (EC 2.7.7.3) OR Phosphopantetheine adenylyltransferase (EC 2.7.7.3)
ATP + Dephospho-CoA => ADP + CoA + H+ (rxn00100; conditional)
  requires: Dephospho-CoA kinase (EC 2.7.1.24) OR Dephospho-CoA kinase archaeal, predicted (EC 2.7.1.24)
ATP + N-Pantothenoylcysteine <=> ADP + H+ + (R)-4'-Phosphopantothenoyl-L-cysteine (rxn03047; conditional)
  requires: pantothenate kinase (EC 2.7.1.33)
H+ + (R)-4'-Phosphopantothenoyl-L-cysteine => CO2 + Phosphopantetheine (rxn02341; conditional)
  requires: Phosphopantothenoylcysteine synthetase (EC 6.3.2.5) AND Phosphopantothenoylcysteine decarboxylase (EC 4.1.1.36)
H2O + ACP => 2 H+ + Phosphopantetheine + apo-ACP (rxn06022; conditional)
  requires: Acyl carrier protein phosphodiesterase (EC 3.1.4.14)
CoA + apo-ACP <=> Adenosine 3-5-bisphosphate + ACP (rxn06023; conditional)
  requires: Holo-[acyl-carrier protein] synthase (EC 2.7.8.7) OR Holo-[acyl-carrier protein] synthase, alternative (EC 2.7.8.7)
NAD + (R)-3,3-Dimethylmalate <=> NADH + CO2 + 3-Methyl-2-oxobutanoate (rxn00900; conditional)
  requires: dimethylmalate dehydrogenase (EC 1.1.1.84)
NAD + Pantoate <=> NADH + H+ + (R)-4-Dehydropantoate (rxn01789; conditional)
  requires: pantoate 4-dehydrogenase (EC 1.1.1.106)
H2O + NAD + (R)-4-Dehydropantoate <=> NADH + 2 H+ + (R)-3,3-Dimethylmalate (rxn02289; conditional)
H2O + PAN <=> beta-Alanine + Pantoate (rxn01792; conditional)
ATP + Pantoate => ADP + H+ + (R)-4-Phosphopantoate (rxn16217; gapfilling)
ATP + beta-Alanine + (R)-4-Phosphopantoate => PPi + AMP + H+ + 4-phosphopantothenate (rxn16218; gapfilling)
CTP + L-Cysteine + 4-phosphopantothenate => PPi + CMP + H+ + (R)-4'-Phosphopantothenoyl-L-cysteine (rxn09177; conditional)
  requires: Phosphopantothenoylcysteine synthetase (EC 6.3.2.5)
H2O + Pantetheine <=> PAN + Cysteamine (rxn02130; conditional)
ATP + PAN <=> ADP + H+ + 4-phosphopantothenate (rxn12510; conditional)
  requires: Pantothenate kinase type III, CoaX-like (EC 2.7.1.33) OR Pantoate kinase, archaeal (EC 2.7.1.-) OR Pantothenate kinase type II, eukaryotic (EC 2.7.1.33) OR Pantothenate kinase (EC 2.7.1.33) OR pantothenate kinase (EC 2.7.1.33)
ATP + L-Cysteine + 4-phosphopantothenate => PPi + AMP + H+ + (R)-4'-Phosphopantothenoyl-L-cysteine (rxn12512; conditional)
  requires: Phosphopantothenoylcysteine synthetase (EC 6.3.2.5)
H2O + Dephospho-CoA <=> AMP + 2 H+ + Phosphopantetheine (rxn02176; conditional)

These steps belong to the pathway Pantothenate and CoA biosynthesis.